Increase, Oxidative Stress leads to Increase, Inflammation
Key event relationship 2975, AOP-Wiki
Upstream event: Increase, Oxidative Stress
Downstream event: Increase, Inflammation

Taxa (evidence): human (high), mouse (high), rat (high)
Life stages: All life stages (high)
Sex: Unspecific (high)

Part of:
- DNA adduct formation leading to kidney failure (AOP 472)
- Reactive Oxygen Species (ROS) formation leads to cancer via inflammation pathway (AOP 505)
- Binding and activation of AhR lead to cardiovascular aging (AOP 645)

Description:
Inflammation is one consequence of oxidative stress. Inflammation can be characterized as a multi-step process (Villeneuve et al. 2018): 1. Activation of tissue cells due to stress; 2. Increases in proinflammatory mediator (ex. cytokines); 3. Leukocyte recruitment; 4. Inflammatory response.

Evidence collection:
This KER was identified as part of an Environmental Protection Agency effort to represent putative AOPs from peer-reviewed literature which were heretofore unrepresented in the AOP-Wiki. Support for this KER is referenced in publications cited in the originating work of Jeong and Choi (2020).

Biological plausibility:
The biological plausibility linking inflammation to oxidative stress is strong. Oxidative stress triggers cellular signals, mediated by proinflammatory mediators such as cytokines, which initiates inflammation pathways. At the cellular level, there are increases in leukocyte recruitment; at the tissue and organ levels, visible inflammation occurs.

Empirical evidence:
Biological, physical, and chemical stressors from environmental sources can increase oxidative stress. Inflammation is one of the most common responses to oxidative stress (for review see Wright and Kelly (2017); Villeneuve et al. (2018); for empirical studies see Gamo et al. (2008); Lu et al. (2016); Jin et al. (2018); Lei et al. (2018)). Stress triggers increased gene response of proinflammatory signaling mediators (ex. cytokines, interleukins, interferons). Increased leukocyte response results in inflammation.
Species | Duration | Dose | Increased Oxidative Stress? | Increased Inflammation? | Summary | Citation
Lab mice (Mus musculus) | 56 days | NA | yes | yes | Seven-week old male mice with surgical brain nerve injury showed changes in inflammatory gene expression (increased interleukin-1beta and interleukin 6), with G-protein coupled receptors mitigating the oxidative stress responses. | Gamo et al. (2018)
Zebrafish (Danio rerio) | 7 days | Aquatic exposure of 20, 200, 2000 μg/L of 70 nm and 5 um polystyrene microplastics. | yes | yes | Adult 5-month old fish had increased oxidative stress enzyme levels of superoxide dismutase and catalase and liver inflammation. | Lu et al. (2016)
Zebrafish (Danio rerio) | 14 days | Aquatic exposure of 100, 1000 ug/L of 0.5 and 50 um diameter polystyrene microplastic. | yes | yes | Adult 6-month old male fish increased oxidative stress as measured by statistically significant changes to gut microbiota and changes to inflammatory gene expression, with statistically significant increases of interleukin-1alpha, interleukin-1beta, interferon, interleukin-6. | Jin et al. (2018)
Zebrafish (Danio rerio) | 10 days | Environmental exposure of 1.0 mg/mL of microplastic particles (polyamides (PA), polyethylene (PE), polypropylene (PP), polyvinyl chloride (PVC), and 0.1, 1.0, 5.0 um size polystyrene (PS)). | yes | yes | Adult fish showed increased oxidative stress in intestinal damage, and increased intestinal inflammation for all but polystyrene (PS) exposure. | Lei et al. (2018)

Taxonomic applicability:
Life Stage: The life stage applicable to this key event relationship is all life stages.
Sex: This key event relationship applies to both males and females.
Taxonomic: This key event relationship appears to be present broadly, with representative studies including mammals (humans, lab mice, lab rats) and teleost fish.

References:
Gamo, K., Kiryu-Seo, S., Konishi, H., Aoki, S., Matushima, K., Wada, K., and Kiyama, H. 2008. G-protein-coupled receptor screen reveals a role for chemokine recepteor CCR5 in suppressing microglial neurotoxicity. Journal of Neuroscience 28: 11980-11988.
Jin, Y., Xia, J., Pan, Z., Yang, J., Wang, W., and Fu, Z. 2018. Polystyrene microplastics induce microbiota dysbiosis and inflammation in the gut of adult zebrafish. Environmental Pollution 235: 322-329.
Lei, L., Wu, S., Lu, S., Liu, M., Song, Y., Fu, Z., Shi, H., Raley-Susman, K.M., and He, D. 2018. Microplastic particles cause intestinal damage and other adverse effects in zebrafish Danio rerio and nematode Caenorhabditis elegans. Science of the Total Environment 619-620: 1-8.
Lu, Y., Zhang, Y., Dengy, Y., Jiang, W., Zhao, Y., Geng, J., Ding, L., Ren, H. 2016. Uptake and accumulation of polystyrene microplastics in zebrafish (Danio rerio) and toxic effects in liver. Environmental Science and Technology 50: 4054-4060.
Villeneuve, D.L., Landesmann, B., Allavena, P., Ashley, N., Bal-Price, A., Corsini, E., Halappanavar, S., Hussell, T., Laskin, D., Lawrence, T., Nikolic-Paterson, D., Pallary, M., Paini, A., Pietrs, R., Roth, R., and Tschudi-Monnet, F. 2018. Toxicological Sciences 346:352.
Wright, S.L. and Kelly, F.J. 2017. Plastic and human health: a micro issue? Enviromental Science and Technology 51: 6634-6647.